schaftoside
organism not stated, Comparative Toxicogenomics Database, MeSH C515112

Schaftoside results in decreased activity of protein:
- BACE1, BCHE (PMID 26297990)
